Relations of Homo sapiens TP53 in Comparative Toxicogenomics Database, through Pathway Commons (part 1 of 3)
This database curates links between chemicals and genes. Its gene-to-gene pairs are inferred by rule, often only because both genes are linked to the same chemical, so the cited papers may not show a direct effect.

TP53 catalyses a step that follows the step catalysed by ABCB1 [PMID 15861398, 31976328]; ABCG2 [PMID 19232821, 31976328]; AKR1B1 [PMID 31976328, 37257577]; CXCL8 [PMID 28238931, 29471073]; HSPA1A [PMID 29471073, 31730894]; SLC22A4 [PMID 31976328, 37453608]; SLC22A5 [PMID 31976328, 37453608]; SLC29A4 [PMID 31976328, 37453608]; SLC9A1 [PMID 31976328].
TP53 catalyses a step that precedes the step catalysed by ABCC4 [PMID 22155354, 29471073]; AKR1A1 [PMID 15720144, 21910479, 29471073]; AKR1B1 [PMID 21910479, 29471073]; AKR1B10 [PMID 21910479, 29471073]; AKR1C1 [PMID 21910479, 29471073]; AKR1C2 [PMID 21910479, 29471073]; AKR1C3 [PMID 21910479, 29471073]; AKR1C4 [PMID 21910479, 29471073]; CYP1A1 [PMID 15720144, 29471073, 32227843]; CYP1B1 [PMID 15720144, 15861043, 29471073]; CYP2S1 [PMID 19713358, 29471073]; CYP3A4 [PMID 2271712, 2509067, 2655891, 29471073]; F2 [PMID 2030746, 21042727, 33070465, 35288162]; GJA1 [PMID 17687502, 21042727, 33070465]; GSTA1 [PMID 8886613, 9084911, 12967322, 15946636]; GSTA2 [PMID 9084911, 9877184, 12967322, 15946636]; GSTA4 [PMID 12967322, 14727915]; GSTM1 [PMID 6095330, 7826396, 8886613, 9084911, 9545290, 10973735 and 1 more]; GSTM2 [PMID 8924604, 10858281, 12967322]; GSTM3 [PMID 9545290, 12967322]; GSTP1 [PMID 7826396, 8886613, 9877184, 12967322]; GSTT1 [PMID 12967322, 14727918]; GSTZ1 [PMID 1846734, 12967322]; IL1B [PMID 15059885, 15880691, 34822033]; INS [PMID 21042727, 33070465].
TP53 catalyses a step that precedes the step catalysed by MPO [PMID 12967322]; OAS1 [PMID 15732009, 21042727, 33070465]; PANX1 [PMID 19213873, 21042727, 33070465]; PTGS1 [PMID 11159734, 29471073]; PTGS2 [PMID 11159734, 29471073]; UGT2A1 [PMID 21164388, 29471073].
TP53 changes the state of ABCC1 [PMID 12967322, 15579473]; AKR1B1 [PMID 11306073, 12967322]; AKT1 [PMID 20549698]; ALB [PMID 12967322, 23791970]; AS3MT [PMID 12967322, 22955273, 25349987]; ATF4 [PMID 12967322, 24515801]; ATP5PF [PMID 15059885, 15880691, 15949477, 34822033]; BBC3 [PMID 19028473]; BCL2 [PMID 15059885, 15880691, 17136320, 34822033]; BCL2L1 [PMID 19028473]; BID [PMID 12851490, 12967322, 15059885, 15880691, 16219905, 19464277 and 4 more]; CASP2 [PMID 19812371]; CASP3 [PMID 12140745, 12851490, 12967322, 15059885, 15880691, 16614167 and 21 more]; CASP7 [PMID 12967322, 19146838, 21616090, 21983885, 24515801]; CASP8 [PMID 12967322, 20856197, 24515801]; CASP9 [PMID 15546879, 20856197, 21801448, 21983885, 26512780, 29964147 and 1 more]; CCL2 [PMID 10919993, 12967322]; CCL5 [PMID 10919993, 12967322]; CDC25C [PMID 29074359]; CDK1 [PMID 16628227, 23274516, 26512780]; CHEK1 [PMID 21875941, 29074359]; CXCL8 [PMID 10919993, 12967322, 20457211]; CYCS [PMID 20856197]; CYP3A4 [PMID 12967322, 18206979]; E2F4 [PMID 27129209].
TP53 changes the state of GAPDH [PMID 12967322, 21827172]; GSTA1 [PMID 12147362, 12967322]; GSTA3 [PMID 12967322, 15454730, 15595823]; GSTM1 [PMID 12967322, 22085405]; GSTZ1 [PMID 9396740, 11327815, 12852784, 12967322, 15173170]; H2AX [PMID 21616090, 21875941, 26544897, 28882572]; HIF1A [PMID 17498666]; HPRT1 [PMID 29471073]; HRAS [PMID 9345283, 12967322]; IFNG [PMID 12967322, 17079650, 18214930]; IL10 [PMID 12967322, 18214930]; IL13 [PMID 12967322, 17079650, 18214930]; IL2 [PMID 15059885, 15880691, 22429591, 34822033]; IL4 [PMID 12967322, 18214930]; IL6 [PMID 12967322, 17079650]; IRF3 [PMID 18779317]; JUN [PMID 12221076]; LMNA [PMID 16518869]; MAPK1 [PMID 15880691, 20549698, 20727180]; MAPK3 [PMID 15880691, 20549698, 20727180]; MAPK8 [PMID 12221076, 20727180]; MAPK9 [PMID 12221076]; MMP2 [PMID 11929863, 12967322, 15059885, 15147517, 15880691, 17561096 and 1 more]; MMP9 [PMID 12967322, 15147517, 17015178]; NFKB1 [PMID 9973483, 12967322, 17640567].
TP53 changes the state of NFKBIA [PMID 18779317]; NFYA [PMID 27129209]; NFYB [PMID 27129209]; NR1I2 [PMID 23845848, 29471073]; PARP1 [PMID 12967322, 14660655, 15059885, 15572374, 15880691, 16112521 and 19 more]; PLAT [PMID 11107162, 12967322]; PRNP [PMID 15059885, 15880691, 19697239, 34822033]; PTK2 [PMID 12140745, 12821135, 12967322, 14660655, 15059885, 15578696 and 22 more]; RELA [PMID 9973483, 12967322, 17640567]; SERPINE1 [PMID 11107162, 12967322]; SIRT1 [PMID 12967322]; SOD1 [PMID 12967322, 31162603]; SREBF1 [PMID 26512780]; SREBF2 [PMID 26512780]; STAT1 [PMID 16204068]; TNF [PMID 12967322, 17079650]; UBE2C [PMID 27129209]; ULK1 [PMID 33070465].
TP53 controls consumption of 4-nitrophenol [PMID 11695553]; Lasiocarpine [PMID 21616090, 21875941, 26544897, 28882572]; aflatoxin B1 [PMID 21616090, 21875941, 26544897, 28882572]; benzo[a]pyrene [PMID 29471073]; chelidonine [PMID 12967322]; diquat [PMID 33070465]; ethanol [PMID 12967322, 15059885, 15880691, 34822033]; paraquat [PMID 33070465].
TP53 controls expression of AARS1 [PMID 15016801]; AATF [PMID 19946333]; ABCB1 [PMID 22445862]; ABHD18 [PMID 19363521]; ABL1 [PMID 36634904]; ACKR3 [PMID 15016801]; ACLY [PMID 26512780]; ACSM3 [PMID 15016801]; ACTL8 [PMID 15016801]; ACY1 [PMID 15016801]; ADAM10 [PMID 15016801]; ADAM3A [PMID 15016801]; ADAMTS10 [PMID 19946333]; ADAMTS9 [PMID 15016801]; AGR2 [PMID 15016801]; AKAP9 [PMID 19946333]; ALDH6A1 [PMID 19363521]; ALG3 [PMID 15016801]; ALKBH5 [PMID 19946333]; ALOX12 [PMID 37088170]; ALOX12B [PMID 30258081]; ALOX5 [PMID 30258081]; AMH [PMID 19363521]; ANAPC7 [PMID 19946333]; ANLN [PMID 15016801, 17982676, 19946333].
TP53 controls expression of ANP32E [PMID 15016801]; ANXA2 [PMID 15152939]; AP1B1 [PMID 19946333]; AP3S1 [PMID 15016801]; AP3S2 [PMID 19946333]; APAF1 [PMID 10393175, 11559530, 17133271, 17600109, 20803015]; APEX1 [PMID 21605570, 36634904]; ARMCX1 [PMID 15016801]; ARVCF [PMID 19946333]; ASAH1 [PMID 15016801]; ASF1A [PMID 19946333]; ATF3 [PMID 12372430, 15016801]; ATG12 [PMID 23380477]; ATG9A [PMID 19946333]; ATM [PMID 36634904]; ATP5F1D [PMID 15016801]; ATR [PMID 36634904]; ATRIP [PMID 36634904]; ATRX [PMID 36634904]; ATXN10 [PMID 15016801]; AURKA; BAG2 [PMID 19363521]; BAX [PMID 7834749, 9041188, 10200513, 10518217, 10837373, 11080152 and 24 more]; BBC3 [PMID 11463392, 11572983, 14665630, 14684737, 14729977, 15016801 and 32 more]; BCAT1 [PMID 15016801].
TP53 controls expression of BCL2 [PMID 10329733, 20549698, 21821060, 27634759, 28960612]; BCL2A1 [PMID 27634759]; BCL2L1 [PMID 16166740, 24816189, 27634759]; BCL2L11 [PMID 27634759]; BDKRB2 [PMID 10748162, 15016801]; BECN1 [PMID 23380477]; BICC1 [PMID 19946333]; BID [PMID 12402042, 27634759]; BIRC5 [PMID 11714700, 19363521, 20803015, 21605570, 22706169]; BLM [PMID 32905825, 36634904]; BNIP3 [PMID 15016801]; BOP1 [PMID 15016801]; BRCA1 [PMID 11782367, 17982676, 20803015, 32905825, 36634904]; BRCC3 [PMID 32905825]; BRIP1 [PMID 36634904]; BSN [PMID 19363521]; BTG2 [PMID 8944033, 11814693, 15016801, 17982676, 22100608, 23566959 and 1 more]; BUB1B [PMID 22886373]; CA14 [PMID 15016801]; CAD [PMID 15016801]; CANX [PMID 15016801]; CAPN5 [PMID 19363521]; CARD10 [PMID 19946333]; CASP3 [PMID 27989139]; CASP8 [PMID 17637740, 22010212].
TP53 controls expression of CBS [PMID 15016801]; CCDC18 [PMID 19363521]; CCL4 [PMID 36775894]; CCNA2 [PMID 15546879]; CCNB1 [PMID 15016801, 15546879, 15710382, 16614167, 17982676, 19548002 and 2 more]; CCNB2 [PMID 15016801]; CCND1 [PMID 17982676]; CCND2 [PMID 15016801]; CCND3 [PMID 32905825]; CCNE1 [PMID 34042274]; CCNE2 [PMID 32905825]; CCNF [PMID 19363521]; CCNG1 [PMID 7784084, 7957050, 8954786, 17110336, 17982676]; CD52 [PMID 15016801]; CD81 [PMID 19946333]; CD8A [PMID 15016801]; CDC20 [PMID 15016801]; CDC25A [PMID 36634904]; CDC25C [PMID 15574328, 19363521, 24096481, 29074359, 36634904]; CDH24 [PMID 19946333]; CDK1 [PMID 16614167, 32905825]; CDK2 [PMID 26451628, 32905825]; CDK7 [PMID 36634904]; CDKN1A [PMID 7664346, 7796420, 8242752, 8343963, 8943236, 8988173 and 78 more]; CDKN1B [PMID 12589031, 18850315, 26056802].
TP53 controls expression of CDKN2A [PMID 16391388]; CDKN3 [PMID 15016801]; CENPF [PMID 19363521]; CEP57 [PMID 19363521, 19946333]; CES2 [PMID 16963839]; CGB3 [PMID 24361490]; CHD2 [PMID 19946333]; CHEK1 [PMID 15016801]; CHEK2 [PMID 20803015]; CHRNA4 [PMID 15016801, 19139119]; CIB1 [PMID 36634904]; CKAP4 [PMID 19946333]; CLTC [PMID 15016801]; CNN2 [PMID 19946333]; CNTRL [PMID 19363521]; COL13A1 [PMID 30381462]; COL6A3 [PMID 15016801]; COL7A1 [PMID 30381462]; COLGALT1 [PMID 19946333]; CP [PMID 15016801]; CPD [PMID 15016801]; CPT1A; CPTP [PMID 19946333]; CRYGS [PMID 15016801]; CRYL1 [PMID 15016801].
TP53 controls expression of CRYZ [PMID 17982676]; CSE1L [PMID 15016801]; CUTC [PMID 15016801]; CXCL8 [PMID 18779317]; CYC1 [PMID 15016801]; CYFIP2 [PMID 15016801, 17982676]; CYP1A1 [PMID 25398514, 29471073]; CYP2A6; CYP4X1 [PMID 19946333]; DCAF7 [PMID 19946333]; DCK [PMID 15016801]; DCLK1 [PMID 15016801]; DCXR [PMID 15016801]; DDB2 [PMID 11971958, 17982676, 18089819, 36634904]; DDR1 [PMID 27634759]; DDX54 [PMID 19946333]; DENND1B [PMID 19946333]; DFFA [PMID 19946333]; DIMT1 [PMID 15016801]; DLC1 [PMID 15016801]; DLG4 [PMID 19946333]; DLK1 [PMID 15016801]; DLX2 [PMID 16966095]; DNAJC21 [PMID 19946333]; DNMT1 [PMID 20803015].
TP53 controls expression of DOHH [PMID 19946333]; DR1 [PMID 19946333]; DRAM1 [PMID 17982676, 30742880]; DTYMK [PMID 15016801]; DUSP1 [PMID 12890671, 16966095]; DUSP14 [PMID 15016801]; DUSP5 [PMID 12944906, 15016801]; DUT [PMID 19015155]; E2F1 [PMID 34042274]; ECT2 [PMID 17982676]; EEF1A1 [PMID 17982676]; EGFR [PMID 8887630, 17982676]; EHF [PMID 15016801]; EI24 [PMID 16391388]; EIF1 [PMID 19946333]; EIF1B [PMID 19946333]; EIF4E [PMID 15016801]; EIF5 [PMID 19946333]; EIPR1 [PMID 15016801]; ENC1 [PMID 16391388]; ENOX1 [PMID 19363521]; EP400 [PMID 15016801]; EPHA2 [PMID 11641774, 15016801]; ERCC2 [PMID 36634904]; ERVFRD-1 [PMID 24361490].
TP53 controls expression of ESR1 [PMID 19351845, 20549698]; ETF1 [PMID 15016801]; ETS1 [PMID 15016801, 30177839]; EVA1B [PMID 19946333]; EXO1 [PMID 36634904]; FAH [PMID 15016801]; FAM107B [PMID 15016801]; FAM161A [PMID 19946333]; FANCA [PMID 36634904]; FANCD2 [PMID 36634904]; FANCG [PMID 36634904]; FAS [PMID 9841917, 11779855, 15016801, 15161716, 15546879, 17982676 and 4 more]; FASN [PMID 26512780]; FBXL4 [PMID 19946333]; FBXO45 [PMID 19946333]; FCHO1 [PMID 19946333]; FDXR [PMID 12370809, 15016801, 17409421, 17982676, 22100608, 22966307]; FEN1 [PMID 32905825, 36634904]; FKBP5 [PMID 15016801]; FMOD [PMID 15016801]; FOXC1 [PMID 19946333]; FTL [PMID 19946333]; FZD2 [PMID 16966095]; FZD7 [PMID 19363521, 19946333]; GABPB1-AS1 [PMID 19946333].
TP53 controls expression of GADD45A [PMID 9041188, 14976264, 15016801, 15186775, 17982676, 18250150 and 4 more]; GADD45B [PMID 19946333]; GADD45G [PMID 36634904]; GAMT [PMID 15016801]; GCSH [PMID 15016801]; GDF1 [PMID 15016801]; GDF15 [PMID 10618379, 11895857, 11925476, 15016801]; GJC1 [PMID 15016801]; GLI2 [PMID 19363521]; GOLGA2 [PMID 19946333]; GP1BB [PMID 19946333]; GPBP1L1 [PMID 19946333]; GPR162 [PMID 19363521]; GPX1 [PMID 15059885, 16140933, 17982676, 21042727]; GPX2 [PMID 15016801]; GPX4 [PMID 37088170]; GPX8 [PMID 19946333]; GRIN2A [PMID 19946333]; GSPT1 [PMID 15016801]; GYG2 [PMID 15016801]; H2AX [PMID 15016801, 27989139, 32905825, 34822033, 36634904]; H4C2 [PMID 15016801]; HAND1 [PMID 15016801]; HAPSTR1 [PMID 19946333]; HAUS6 [PMID 19363521].
TP53 controls expression of HBA1 [PMID 15016801]; HBA2 [PMID 15016801]; HDAC1 [PMID 23285096]; HDAC2 [PMID 23285096, 32905825]; HDAC3 [PMID 23285096]; HDGFL3 [PMID 15016801]; HECTD4 [PMID 19946333]; HERPUD1 [PMID 15016801]; HIF1A [PMID 16527254, 29690507]; HK2 [PMID 20803015]; HMCN2 [PMID 19946333]; HMGB1 [PMID 15016801, 19363521]; HMGCR [PMID 26512780]; HMGCS1 [PMID 26512780]; HMMR [PMID 15016801]; HMOX1; HNRNPA1 [PMID 15016801]; HNRNPA2B1 [PMID 15016801]; HNRNPF [PMID 15016801]; HNRNPH1 [PMID 15016801]; HNRNPL [PMID 15016801]; HPX [PMID 15016801]; HSPA1A [PMID 8418500, 16966095]; HSPA8; ICAM1 [PMID 27634759].
TP53 controls expression of ID1 [PMID 16557594, 16966095]; ID2 [PMID 16557594]; ID2B [PMID 15016801]; IER5 [PMID 15016801]; IFI16 [PMID 15016801]; IFNB1 [PMID 18779317]; IGFBP6 [PMID 16391388]; IGFBP7 [PMID 19946333]; IKBIP [PMID 11559530, 11591730, 15389287, 17982676, 31826938]; IKBKB [PMID 30177839]; IL34 [PMID 19946333]; IL6 [PMID 20803015]; INKA2 [PMID 15016801]; INPP5E [PMID 15016801]; INSIG1 [PMID 26512780]; IQGAP2 [PMID 15016801]; ITPR1 [PMID 15016801]; JMJD6 [PMID 19946333]; KCNQ2 [PMID 15016801]; KDELR2 [PMID 19946333]; KIF15 [PMID 15016801]; KIF23 [PMID 15016801]; KLF5 [PMID 15016801]; KMT2E-AS1 [PMID 19946333]; KPNA2 [PMID 15016801].
TP53 controls expression of KRT8 [PMID 18778698]; L1TD1 [PMID 15016801]; LACC1 [PMID 19946333]; LAMC1 [PMID 30381462]; LAMC2 [PMID 30381462]; LATS2 [PMID 18778698]; LDHA [PMID 15016801]; LDLR [PMID 26512780]; LIG1 [PMID 36634904]; LIG4 [PMID 32905825]; LIMK2 [PMID 19946333]; LINC00869 [PMID 19946333]; LMNB1 [PMID 19363521]; LRBA [PMID 15016801]; LRCH4 [PMID 19946333]; LYPLA1 [PMID 15016801]; LZTFL1 [PMID 19363521]; MACF1 [PMID 15016801]; MAFG [PMID 19946333]; MAP4 [PMID 19946333]; MAP4K5 [PMID 15016801]; MAPK1 [PMID 19946333]; MAPK12 [PMID 36634904]; MARS1 [PMID 15016801]; MCL1 [PMID 19946333, 23566959, 27634759].
TP53 controls expression of MCM3 [PMID 15016801]; MCM6 [PMID 15016801]; MCM7 [PMID 15016801]; MCPH1 [PMID 36634904]; MDC1 [PMID 36634904]; MDM2 [PMID 7651818, 8319905, 10837373, 12138177, 15546879, 16439685 and 12 more]; MDM4 [PMID 20803015]; MDN1 [PMID 19946333]; MET [PMID 9920903, 19363521]; METAP2 [PMID 15016801]; MFHAS1 [PMID 19946333]; MIR200B [PMID 21292642]; MIR200C [PMID 21292642]; MIR205 [PMID 21292642]; MIR34A [PMID 25896587]; MIR605 [PMID 21292642]; MKI67 [PMID 26512780]; MMP1 [PMID 15016801]; MMS19 [PMID 15016801]; MPG [PMID 36634904]; MRPS10 [PMID 19946333]; MSH2 [PMID 10984493, 11350971, 15081873]; MSH3 [PMID 36634904]; MSI1 [PMID 19363521]; MUC5AC [PMID 35072516].
TP53 controls expression of MVD [PMID 26512780]; MVK [PMID 26512780]; MYC [PMID 14555708, 16557594]; MYO18A [PMID 19363521]; NANOG [PMID 23651583]; NASP [PMID 15016801]; NBN [PMID 15016801, 36634904]; NCAPG [PMID 15016801]; NEDD4L [PMID 19363521]; NEK2 [PMID 15016801, 19363521]; NFIX [PMID 19363521]; NFKB1 [PMID 17912235, 20803015]; NINJ1 [PMID 15016801]; NIPSNAP2 [PMID 15016801]; NISCH [PMID 19946333]; NKX3-1 [PMID 17202838]; NOL10 [PMID 19946333]; NOS1 [PMID 19846903]; NOS2 [PMID 19846903]; NOS3 [PMID 19846903]; NR1D2 [PMID 15016801]; NR2F1 [PMID 19363521]; NR4A2 [PMID 27634759]; NRTN [PMID 19363521]; NTAQ1 [PMID 19946333].
TP53 controls expression of NTHL1 [PMID 36634904]; NUCKS1 [PMID 15016801]; NUMA1 [PMID 19363521]; NXPH4 [PMID 19363521]; ODC1 [PMID 15016801]; OLA1 [PMID 19363521]; OTUD5 [PMID 19946333]; OXCT1 [PMID 15016801]; OXER1 [PMID 19946333]; PABPC3 [PMID 19363521]; PAFAH1B1 [PMID 15016801]; PAIP1 [PMID 15016801]; PARP1 [PMID 36634904]; PCNA [PMID 8570655, 36634904]; PDCD1LG2 [PMID 15016801]; PDS5A [PMID 19946333]; PEA15 [PMID 19946333]; PER3 [PMID 19946333]; PFN2 [PMID 15016801]; PGLYRP1 [PMID 15016801]; PHIP [PMID 15016801]; PI4KB [PMID 15016801]; PIAS2 [PMID 19946333]; PLA2G4F [PMID 19946333]; PLEKHA4 [PMID 19946333].
TP53 controls expression of PLK1 [PMID 15016801]; PLK2 [PMID 12897130, 15016801, 16160013, 17982676, 29429933, 31585079]; PLK3 [PMID 15016801, 16140933]; PMAIP1 [PMID 10807576, 14684737, 15016801, 15126337, 15598651, 16166740 and 8 more]; PMEPA1 [PMID 19946333]; PMF1 [PMID 15016801]; PMS1 [PMID 36634904]; PMS2P4 [PMID 15016801]; PNKP [PMID 36634904]; POLD3 [PMID 32905825]; POLH [PMID 36634904]; PPA2 [PMID 15016801]; PPM1D [PMID 15016801, 17982676, 22100608, 36634904]; PPP1CC [PMID 15016801]; PPP1R15A [PMID 36634904]; PREPL [PMID 15016801]; PRKAG2 [PMID 15016801]; PRKCA [PMID 20803015]; PRKCI [PMID 15016801]; PRKDC [PMID 15016801, 32905825]; PROCR [PMID 15016801]; PRODH; PRPF4 [PMID 19946333]; PRRC2A [PMID 19946333]; PSMA3-AS1 [PMID 19946333].
TP53 controls expression of PTCH1 [PMID 19946333]; PTGES [PMID 16391388]; PTGS2 [PMID 16527254, 27634759]; PTPN9 [PMID 19363521]; PTTG1 [PMID 15016801]; PTTG3P [PMID 15016801]; PURG [PMID 15016801]; QSOX1 [PMID 15016801]; RAB6C [PMID 18992151]; RAD1 [PMID 36634904]; RAD17 [PMID 36634904]; RAD18 [PMID 36634904]; RAD21 [PMID 36634904]; RAD23A [PMID 19946333]; RAD23B [PMID 19946333]; RAD50 [PMID 36634904]; RAD51 [PMID 24525463, 27989139, 32905825, 36634904]; RAD54B [PMID 32905825]; RANBP1 [PMID 15016801]; RANGAP1 [PMID 19946333]; RAPGEFL1 [PMID 19363521]; RARRES2 [PMID 19946333]; RB1 [PMID 8119988, 18778698, 34042274]; RBM41 [PMID 19946333]; RECQL4 [PMID 15016801].
TP53 controls expression of REEP3 [PMID 19363521]; RETREG2 [PMID 19946333]; REV1 [PMID 36634904]; RFC4 [PMID 15016801]; RFLNB [PMID 19946333]; RIMOC1 [PMID 19946333]; RNF168 [PMID 36634904]; RNF26 [PMID 19946333]; RNF8 [PMID 36634904]; RPA2 [PMID 32905825]; RPL10A [PMID 15016801]; RPRM [PMID 16391388, 18778698]; RPS27L [PMID 15016801, 16260627]; RPSA [PMID 19363521]; RRM2 [PMID 32905825]; RRM2B [PMID 10716435, 15016801, 17486094, 17719542, 19010910, 19439913 and 2 more]; RTN3 [PMID 19363521]; S100A2 [PMID 10094469, 15016801, 17982676]; SAMD5 [PMID 19363521]; SAP30 [PMID 15016801]; SAT1 [PMID 15152939]; SCAP [PMID 26512780]; SCD [PMID 17982676, 26512780]; SCNN1A [PMID 19946333]; SCO2 [PMID 13298683, 16728594, 21042727, 27634759].
TP53 controls expression of SCOC [PMID 19946333]; SEC31B [PMID 15016801]; SELENOP [PMID 15016801]; SERPINA7 [PMID 15016801]; SERPINB5 [PMID 10692390, 15016801, 17982676]; SERPIND1 [PMID 15016801]; SERTAD1 [PMID 15016801]; SESN1 [PMID 9926927, 15016801, 17982676]; SESN2 [PMID 15016801]; SEZ6L [PMID 15016801]; SF3B3 [PMID 15016801]; SFN [PMID 9659898, 10524633, 15016801, 17719541, 17982676, 18778698 and 1 more]; SGK1; SH3RF2 [PMID 19363521]; SHISA4 [PMID 19946333]; SHISA5 [PMID 19946333]; SHMT2 [PMID 15016801]; SIGLEC9 [PMID 15016801]; SKIC8 [PMID 15016801]; SLC1A4 [PMID 19946333]; SLC66A3 [PMID 19946333]; SLC7A1 [PMID 19946333]; SLC7A11 [PMID 37088170]; SLC7A5 [PMID 19946333]; SMC1A [PMID 36634904].
TP53 controls expression of SMS [PMID 15016801]; SOCS1 [PMID 27634759]; SOD2 [PMID 15059885, 21042727]; SP3 [PMID 15016801]; SPAG16 [PMID 19946333]; SPAG5 [PMID 15016801]; SPCS3 [PMID 19946333]; SPIN3 [PMID 19946333]; SPINDOC [PMID 19946333]; SPRED3 [PMID 19946333]; SQSTM1 [PMID 33070465]; SREBF1 [PMID 26512780]; SREBF2 [PMID 26512780]; SRP9 [PMID 15016801]; SRSF6 [PMID 15016801]; SRXN1 [PMID 27982581]; SSBP4 [PMID 19946333]; SSU72 [PMID 19946333]; STAT3 [PMID 18778698]; STK11 [PMID 19946333]; STK17A; SUN2 [PMID 19363521]; TAP1 [PMID 10618714, 12857899, 17982676]; TBC1D17 [PMID 19363521]; TBCD [PMID 15016801].
TP53 controls expression of TDRKH [PMID 19946333]; TERT [PMID 15016801, 36634904]; TFF1 [PMID 15016801]; TFRC [PMID 15016801, 37088170]; TGFA [PMID 7651386, 15016801]; TIGAR [PMID 15016801, 16140933, 16839880, 21042727, 24383451, 26652033]; TIMP3 [PMID 18778698]; TLE4 [PMID 19946333]; TLNRD1 [PMID 19946333]; TLR3 [PMID 18779317]; TMCC1 [PMID 19946333]; TMEM119 [PMID 19946333]; TMEM18 [PMID 19363521]; TMEM67 [PMID 19946333]; TMEM97 [PMID 19946333]; TNFRSF10B [PMID 9326928, 10777207, 11382926, 12851490, 14623878, 15289308 and 3 more]; TNFRSF10D [PMID 9326928, 10777207, 11382926, 14623878, 15016801, 15289308 and 2 more]; TNFSF10 [PMID 12851490, 19106633]; TNKS1BP1 [PMID 19363521]; TOB1 [PMID 15016801]; TOP2A [PMID 15016801]; TOPBP1 [PMID 36634904]; TP53AIP1 [PMID 11030628, 17349958, 17719542, 22334068]; TP53BP1 [PMID 32905825]; TP53I3 [PMID 11684014, 11919562, 14729977, 15016801, 17719542, 17982676 and 2 more].
TP53 controls expression of TP53INP1 [PMID 11511362, 15016801, 16557594, 17982676]; TP63 [PMID 14576823, 20043870, 20803015, 25667043]; TP73 [PMID 11314010, 18424558, 18778698]; TPBG [PMID 19946333]; TPT1 [PMID 24067374]; TRAP1 [PMID 15016801]; TRIAP1 [PMID 15735003, 17982676, 23684607]; TRIM22 [PMID 37009741]; TRIM5 [PMID 19946333]; TROAP [PMID 15016801]; TSPO [PMID 15016801]; TTTY14 [PMID 19946333]; TUBA4B [PMID 15016801]; TUBB [PMID 16080190]; TXNIP [PMID 15016801]; TXNRD3 [PMID 15016801]; TYMS; UBE2C [PMID 16966095, 27129209]; UBE2K [PMID 16966095]; UBE2N [PMID 16966095]; UBE2QL1 [PMID 19946333]; UBE2S [PMID 15016801]; UBQLN2 [PMID 19946333]; UGT8 [PMID 15016801]; ULK1 [PMID 30742880].
TP53 controls expression of UQCRB [PMID 15016801]; USH2A [PMID 15016801]; VANGL2 [PMID 15016801]; VCL [PMID 19946333]; VEGFA [PMID 15860260, 17982676, 19946333]; VOPP1 [PMID 19946333]; VRK1 [PMID 27233451]; WAPL [PMID 19946333]; WARS1 [PMID 15016801]; WEE1 [PMID 15016801]; WIPF2 [PMID 19946333]; WSB1 [PMID 19946333]; WTAP [PMID 15016801]; XBP1 [PMID 19946333]; XCL1 [PMID 31953984]; XPC [PMID 18089819, 22331493]; XPOT [PMID 19946333]; XRCC1 [PMID 36634904]; XRCC2 [PMID 36634904]; XRCC5 [PMID 32905825]; XRCC6 [PMID 32905825, 36634904]; YARS1 [PMID 15016801]; YWHAG [PMID 19946333]; YWHAZ [PMID 18778698]; YY1 [PMID 19946333].
TP53 controls expression of ZBTB21 [PMID 19946333]; ZC3H3 [PMID 19363521]; ZIM2 [PMID 15016801]; ZKSCAN7 [PMID 19946333]; ZMAT3 [PMID 17982676]; ZMYND8 [PMID 15016801]; ZNF266 [PMID 15016801]; ZNF444 [PMID 19946333]; ZNF473 [PMID 19946333]; ZNF503 [PMID 19946333].
TP53 controls production of ATP [PMID 21042727, 33070465]; Benzo[a]pyrene-7,8-diol [PMID 29471073]; ceramide [PMID 12967322]; glutathione [PMID 12967322]; oxalate; reactive oxygen species [PMID 15059885, 15880691, 34822033].
TP53 has its expression controlled by ADRB2 [PMID 30986742]; AHR [PMID 15111621, 22044530, 31682781]; ANGPT1 [PMID 15763944]; APOBEC3B [PMID 34998823]; APP [PMID 22610977]; AR [PMID 17205524]; ATM [PMID 11507245, 15177039]; ATR [PMID 17977830, 26921499]; BCL9 [PMID 31112718]; BMI1 [PMID 35288261]; CAT [PMID 10942736, 29803612, 29984871]; CD40LG; CDC25C [PMID 19074854]; CDKN1A [PMID 18024214]; CDKN2A [PMID 33932074]; CHEK2 [PMID 26921499]; CITED2 [PMID 21660965]; CSE1L [PMID 18377724]; CSF3 [PMID 16160616]; CYP1A1 [PMID 22044530, 32553695]; CYP1B1 [PMID 32553695]; CYP3A4 [PMID 33884520]; DAPK1 [PMID 30177839]; DNMT3B [PMID 26942697]; EEF1A2 [PMID 37051183].
TP53 has its expression controlled by EGF [PMID 35385781]; EP300 [PMID 26768552]; ERCC4 [PMID 29462690]; ESRRA [PMID 24967384]; FGF2; FOLR1 [PMID 26056802]; FOSL1 [PMID 35499148]; FTO [PMID 34998823]; GAPDH [PMID 29886133]; GH1 [PMID 23851143]; HIF1A [PMID 19410601, 25108166]; HRAS [PMID 11889192]; IFNA1 [PMID 17959036]; IFNA13 [PMID 17959036]; IL1B; IL2 [PMID 27634759]; IL4 [PMID 8822937]; IL6 [PMID 18042465]; KL [PMID 35123992]; KLF7 [PMID 37734194]; MAP2K4 [PMID 15734884]; MAPK1 [PMID 28785074]; MAPK14 [PMID 21548882]; MAPK9 [PMID 22183962]; MAPT.
TP53 has its expression controlled by MDM2 [PMID 20840854, 28013216]; MDM4 [PMID 20472715]; MEG3 [PMID 32057180]; MIR145 [PMID 30639269]; MIR149 [PMID 28238728]; MIR184 [PMID 35690295]; MIR19A [PMID 27113042]; MIR19B1 [PMID 27113042]; MIR34C [PMID 35499148]; MT2A [PMID 28507149]; MYC [PMID 8494784, 15034932, 24444383]; NFE2L2 [PMID 22546375, 27982581, 36990132]; NFKB1 [PMID 17912235, 23396362]; NGF [PMID 24244623]; NORAD [PMID 37406984]; NPM1 [PMID 25242579]; NR1I2 [PMID 29908302]; PARG [PMID 22266578]; PARP1 [PMID 28444915, 33771647]; PML [PMID 20377131]; PRKAA2 [PMID 21548882]; PRKN; PSME4 [PMID 32368861]; PTEN [PMID 17684018, 33256086]; PVT1 [PMID 35213076].
TP53 has its expression controlled by RAD23B [PMID 21742020]; RB1CC1; RELA [PMID 31682781]; SERPINB5 [PMID 19944674]; SIRT1 [PMID 18298901]; SOD1 [PMID 21548882]; SOX30; SRSF1 [PMID 25195822]; SUMO1 [PMID 29242151]; TGFB1 [PMID 32980322]; TGFB2 [PMID 32980322]; TNF [PMID 23968587]; TNFRSF10B [PMID 30817944]; TNFSF10 [PMID 30817944]; TOP2A [PMID 37393350]; UNG [PMID 34998823]; WRN [PMID 17875398].
TP53 has its state changed by ABCB1 [PMID 9815696, 10617675, 12112851, 12526924, 15112361, 15141020 and 15 more]; ABCB6 [PMID 17136320, 21266531, 22886373]; ABCC1 [PMID 12018890, 12088114, 12112851, 12485947, 12504668, 12807757 and 11 more]; ABCC2 [PMID 19015155, 34252480]; ABCC4 [PMID 17136320, 22886373, 28885828]; ABCG2 [PMID 10531375, 12112851, 12807757, 12869632, 15141020, 17124180 and 11 more]; ACE [PMID 14738173, 18446786]; ACO2 [PMID 17136320, 22886373]; ADIPOQ [PMID 17136320, 18931039, 19081562, 22113133, 22886373]; ADORA2A [PMID 30555576]; ADRB2 [PMID 17369603, 18446786]; AGT [PMID 15123525, 16531806, 16940222, 17136320, 17709902, 18550065 and 13 more]; AHR [PMID 17136320, 17669606, 21753779, 22886373]; AKR1B1 [PMID 15141020, 17124180, 17136320, 18775851, 19351845, 22010212 and 4 more]; AKR1C3 [PMID 15242773, 19010312, 20036328, 21552291, 21910479, 22113133]; AKR7A2 [PMID 12807757, 15242773, 17136320, 21552291, 21910479, 22001351 and 1 more]; AKT1 [PMID 18794358, 23431171, 30658077, 32045588]; ALB [PMID 11961005, 15242773, 16027354, 21552291, 30658077]; ALDH1A1 [PMID 15674351, 27793605]; ALDH1A2 [PMID 10862743, 12547725, 15674351, 16166285, 16368932, 16818722 and 4 more]; ALDH1A3 [PMID 15674351, 16207763, 16836633, 17473173, 17526768, 18831967 and 1 more]; ALDH2 [PMID 11050162, 25263579]; ALOX5 [PMID 10698703, 15242773, 21552291]; ANXA1 [PMID 18446786, 21777521]; AOC3 [PMID 15242773, 16081681, 21552291].
TP53 has its state changed by APEX1 [PMID 17136320, 22886373, 23370007]; APOBEC3B [PMID 34998823]; APP [PMID 11050162, 12192006, 15242773, 17136320, 17964426, 19464278 and 4 more]; AQP7 [PMID 11972053, 20199942, 22366412, 25281835, 30177839, 33097607]; AQP9 [PMID 11972053, 15031205, 15336539, 16968895, 19100828, 19341753 and 8 more]; AR [PMID 17136320, 17325745, 22886373]; AS3MT [PMID 20199942, 22366412, 25281835, 28537708, 30177839, 33097607]; ASAH1 [PMID 10399097, 25195822]; ATG5 [PMID 17136320, 22886373, 31926197]; ATM [PMID 1406679, 8327466, 9363941, 9372954, 9733514, 9733515 and 476 more]; ATOX1 [PMID 10334203, 11275476, 16246896, 32278528]; ATP13A2 [PMID 17136320, 22265822, 22886373]; ATP7A [PMID 10334203, 11275476, 11350187, 14985339, 15242773, 15467011 and 10 more]; ATP7B [PMID 10334203, 11275476, 12807757, 16246896, 16549536, 24368744 and 2 more]; ATR [PMID 1406679, 8327466, 9363941, 9733514, 9733515, 9744860 and 394 more]; B2M [PMID 17136320, 21864514, 22886373]; BBC3 [PMID 35022897]; BCL2 [PMID 17136320, 19631782, 22886373, 23994555]; BECN1 [PMID 17136320, 22869613, 22886373]; BGN [PMID 11050162, 12807757, 30658077, 35234341]; BMI1 [PMID 12807757, 17136320, 21445297, 22886373]; BMP15 [PMID 22113133, 22366471]; BMP2 [PMID 22113133, 23313114]; BRCA1 [PMID 9733514, 9733515, 9843217, 9925639, 10435622, 11546806 and 6 more]; CA1 [PMID 16768444, 16909841, 17327663, 23720494].
TP53 has its state changed by CASP3 [PMID 16945329, 17136320, 22886373]; CAT [PMID 7491977, 9825118, 10334203, 10899936, 11297530, 11641398 and 27 more]; CCL11 [PMID 12797483, 17136320, 22886373]; CCL5 [PMID 12797483, 17136320, 22886373]; CD28 [PMID 14607919, 17136320, 22886373]; CD40LG [PMID 17136320, 22295117, 22886373, 27634759]; CDKN1A [PMID 17389721]; CES1 [PMID 17977830, 18499340, 18992151, 19037090, 30818834]; CES2 [PMID 11716702, 12171891, 15592324, 16203781, 16271446, 35435491]; CGA [PMID 19501113, 20378682, 22113133, 22451503]; CGB3 [PMID 8263139, 18191855, 19368227, 20130263, 22113133, 22429990 and 2 more]; CGB5 [PMID 8263139, 18191855, 19368227, 20130263, 22113133, 22429990 and 2 more]; CGB8 [PMID 8263139, 18191855, 19368227, 20130263, 22113133, 22429990 and 2 more]; CHEK1 [PMID 1406679, 8327466, 9254608, 9315650, 9363941, 9571186 and 427 more]; CHUK [PMID 33097607]; CITED2 [PMID 21660965]; CLDN3 [PMID 10334203, 11275476, 16246896, 23053666]; CLDN4 [PMID 10334203, 11275476, 16246896, 23053666]; COMT [PMID 15288375, 22113133]; CP [PMID 11050162, 12572680, 30658077]; CREBBP [PMID 18485870, 33097607]; CSF2 [PMID 15242773, 21552291, 37871686]; CSF3 [PMID 15031205, 22940758, 34042274]; CTSL [PMID 20199942, 22366412, 23968587, 25281835, 30177839, 33097607]; CXCL8 [PMID 9314051, 12807757, 15625077, 20624995, 22044530, 22319594 and 2 more].